MNXR118591: 3-hydroxyisovaleryl-CoA hydratase

Reaction: 3-hydroxyisovaleryl-CoA (MNXM1104561) = (2E)-2-methylbut-2-enoyl-CoA (MNXM1364002) + H2O (WATER)
Mass and charge balanced.
Compounds:
- 3-hydroxyisovaleryl-CoA (MNXM1104561; chebi:62555), C26H40N7O18P3S, charge -4, SMILES CC(C)(O)CC(=O)SCCNC(=O)CCNC(=O)[C@H](O)C(C)(C)COP(=O)([O-])OP(=O)([O-])OC[C@H]1O[C@@H](N2C=NC3=C2N=CN=C3N)[C@H](O)[C@@H]1OP(=O)([O-])[O-]
- (2E)-2-methylbut-2-enoyl-CoA (MNXM1364002; chebi:57337), C26H38N7O17P3S, charge -4, SMILES C/C=C(\C)C(=O)SCCNC(=O)CCNC(=O)[C@H](O)C(C)(C)COP(=O)([O-])OP(=O)([O-])OC[C@H]1O[C@@H](N2C=NC3=C2N=CN=C3N)[C@H](O)[C@@H]1OP(=O)([O-])[O-]
- H2O (WATER; mnx:WATER), H2O, charge 0, SMILES [H]O[H]
EC numbers: 4.2.1.17 (enoyl-CoA hydratase)

The same reaction in each source database:
- MetaCyc RXN-14266 (3-hydroxyisovaleryl-CoA hydratase): 3-hydroxyisovaleryl-CoA <=> (E)-2-methylcrotonoyl-CoA + H2O
- ModelSEED rxn48118 (3-hydroxyisovaleryl-CoA hydratase): 3-Hydroxyisovaleryl-CoA = H2O + Tiglyl-CoA
